RRAS (related RAS viral (r-ras) oncogene homolog)
Signalling relations curated in SPIKE. Organism: Homo sapiens.

Downstream: RRAS activates (+) RAF1 by physical interaction [Chuang 1994, PMID 8035810] [Hiwasa 1996, PMID 8911690] [Hu 1995, PMID 8530446] [Mineo 1997, PMID 9099670] [Brtva 1995, PMID 7730360]
Interacts with: FYN [PMID 17474147]; CRK [PMID 17474147]; SRC [PMID 17474147]; NCK1 [PMID 17474147]; RASSF5 (IP) [PMID 16713569]; PPP2CA [PMID 17163575]; PLCG1 [PMID 17474147]; GRB2 [PMID 17474147]; PIK3R1 [PMID 17474147]